MNXR206537: reaction in the MetaNetX namespace

Reaction: 2H-1,4-Benzothiazine (MNXM1506077) + H2O (WATER) = 3,5-dihydroxy-3,4-dihydro-1,4-benzothiazine (MNXM1560372)
Not balanced or not checked.

The same reaction in each source database:
- VMH RE2029C: Water + Benzothiazine => 3,5-dihydroxy-3,4-dihydro-1,4-benzothiazine
